Organism: Yaba monkey tumor virus (strain VR587) (YMTV)
Source: UbiBrowser, known E3 ligase substrates

Substrates (1):
- CD4: PMID 22199232

E3 family: Other
E3 ubiquitin ligase: LAP
